Pathway: 5-phospho-alpha-D-ribose 1-diphosphate biosynthesis
Organism: Cupriavidus taiwanensis (strain DSM 17343 / BCRC 17206 / CCUG 44338 / CIP 107171 / LMG 19424 / R1) (Ralstonia taiwanensis (strain LMG 19424))

Class: Metabolic intermediate biosynthesis

Sub-pathway: 5-phospho-alpha-D-ribose 1-diphosphate from D-ribose 5-phosphate (route II)
Step 3 of 3: Bifunctional ribose 1,5-bisphosphokinase-thymidine phosphorylase, gene phnN (RALTA_B0356), UniProt B2AIF3, EC 2.7.4.23, 2.4.2.4
  alpha-D-ribose 1,5-bisphosphate + ATP = 5-phospho-alpha-D-ribose 1-diphosphate + ADP [RHEA:20109]
  thymidine + phosphate = 2-deoxy-alpha-D-ribose 1-phosphate + thymine [RHEA:16037]
  Function: Catalyzes the phosphorylation of ribose 1,5-bisphosphate to 5-phospho-D-ribosyl alpha-1-diphosphate (PRPP).
